Organism: Bipolaris maydis C4
Core enzymes: none

Genes, in cluster order
- DEC1 (AAM88291.1; 253 aa, -): decarboxylase DEC1
- RED1 (AAM88292.1; 352 aa, +): medium-chain dehydrogenase/reductase RED1
- RED2 (ACP34152.1; 347 aa, +): short-chain dehydrogenase/reductase RED2
- RED3 (ACP34153.1; 332 aa, -): short-chain dehydrogenase/reductase RED3

References: PMID 12236595, PMID 20192833, doi:10.1094/MPMI.2002.15.9.883

The cluster makes T-toxin (FunBGCs FBGC00314).